Left side:
- neopatulin [isopatulin]: CHEBI:145111; formula C7H6O4, charge 0; SMILES O=C1C=C2COC(O)C=C2O1
- NADPH [NADPH(4−)]: CHEBI:57783; formula C21H26N7O17P3, charge -4; SMILES NC(=O)C1=CN([C@@H]2O[C@H](COP(=O)([O-])OP(=O)([O-])OC[C@H]3O[C@@H](n4cnc5c(N)ncnc54)[C@H](OP(=O)([O-])[O-])[C@@H]3O)[C@@H](O)[C@H]2O)C=CC1
- H(+) [hydron]: CHEBI:15378; formula H, charge 1; SMILES [H+]
Right side:
- (E)-ascladiol: CHEBI:145112; formula C7H8O4, charge 0; SMILES O=C1C=C(CO)/C(=C\CO)O1
- NADP(+) [NADP(3−)]: CHEBI:58349; formula C21H25N7O17P3, charge -3; SMILES NC(=O)c1ccc[n+]([C@@H]2O[C@H](COP(=O)([O-])OP(=O)([O-])OC[C@H]3O[C@@H](n4cnc5c(N)ncnc54)[C@H](OP(=O)([O-])[O-])[C@@H]3O)[C@@H](O)[C@H]2O)c1
Reaction SMILES (left to right): O=C1C=C2COC(O)C=C2O1.NC(=O)C1=CN([C@@H]2O[C@H](COP(=O)([O-])OP(=O)([O-])OC[C@H]3O[C@@H](N4C=NC5=C4N=CN=C5N)[C@H](OP(=O)([O-])[O-])[C@@H]3O)[C@@H](O)[C@H]2O)C=CC1.[H+]>>O=C1C=C(CO)/C(=C\CO)O1.NC(=O)C1=CC=C[N+]([C@@H]2O[C@H](COP(=O)([O-])OP(=O)([O-])OC[C@H]3O[C@@H](N4C=NC5=C4N=CN=C5N)[C@H](OP(=O)([O-])[O-])[C@@H]3O)[C@@H](O)[C@H]2O)=C1
Status: approved, chemically balanced.

Enzymes curated in Swiss-Prot (2 proteins, 2 organisms):
- Penicillium expansum (Blue mold rot fungus): patD, Alcohol dehydrogenase patD (A0A075TMP0; physiological direction left-to-right; experimental; PMID:30680886)
- Aspergillus clavatus (strain ATCC 1007 / CBS 513.65 / DSM 816 / NCTC 3887 / NRRL 1 / QM 1276 / 107): patD, Alcohol dehydrogenase patD (A1CFL1; physiological direction left-to-right; by similarity)

Literature: PMID:6881967, PMID:30680886

These participants make up RHEA:62224: neopatulin + NADPH + H(+) = (E)-ascladiol + NADP(+)
Cross-references: MetaCyc RXN-15484
